Carbohydrates and related molecules in Synechocystis sp. PCC 6803
Subsystem of iSynCJ816, a genome-scale metabolic model of Synechocystis sp. PCC 6803. It holds 1 reaction and 1 gene.
The model file names no subsystems; reactions are grouped by the subsystem or pathway that their identifiers have in BiGG, VMH, KEGG or MetaCyc, so a group may be only a fragment of its pathway.

1. B phosphoglucomutase, EC 5.4.2.6
   Beta D Glucose 1 phosphate C6H11O9P => Beta D glucose 6 phosphate C6H11O9P  (cytosol)
   Genes: SGL_RS06685